Regulon: yybP-ykoY regulon
Species: Mesorhizobium sp. BNC1
Database: RegPrecise 3
Regulator family: RF00080
Regulog: yybP-ykoY - Rhizobiales
Regulator type: RNA regulatory element
Size: 1 genes in 1 operons
Method: comparative genomics reconstruction; positions are relative to the first gene's start codon

Regulated operons:
Operon COG1971
  Element: CTCCCGGCCAATCAG... at -311 (score 34.8)
  COG1971 (Meso_4106): protein of unknown function DUF204
